Organism: Wolbachia pipientis wMel

Sub-pathway: protein N(6)-(lipoyl)lysine from octanoyl-[acyl-carrier-protein]
Step 1 of 2: Octanoyltransferase, gene lipB (WD_1014), UniProt Q73GE2, EC 2.3.1.181
  octanoyl-[ACP] + L-lysyl-[protein] = N(6)-octanoyl-L-lysyl-[protein] + holo-[ACP] + H(+) [RHEA:17665]
  Location: Cytoplasm
  Evidence for the pathway: by sequence model
Step 2 of 2: Lipoyl synthase, gene lipA (WD_0392), UniProt P61200, EC 2.8.1.8
  [[Fe-S] cluster scaffold protein carrying a second [4Fe-4S](2+) cluster] + N(6)-octanoyl-L-lysyl-[protein] + 2 oxidized [2Fe-2S]-[ferredoxin] + 2 S-adenosyl-L-methionine + 4 H(+) = [[Fe-S] cluster scaffold protein] + N(6)-[(R)-dihydrolipoyl]-L-lysyl-[protein] + 4 Fe(3+) + 2 hydrogen sulfide + 2 5'-deoxyadenosine + 2 L-methionine + 2 reduced [2Fe-2S]-[ferredoxin] [RHEA:16585]
  Cofactors: [4Fe-4S] cluster
  Location: Cytoplasm
  Evidence for the pathway: by sequence model

Pathway: protein lipoylation via endogenous pathway (protein modification) in Wolbachia pipientis wMel.
